Olfr975 (MGI:MGI:3030809)
GO-CAM causal activity model. Organism: Mus musculus.

Annotated activities:
- Or10d5 acts causally upstream of or within G protein-coupled receptor signaling pathway [sequence alignment: PMID 14611657]
- Or10d5 acts causally upstream of or within sensory perception of smell [sequence alignment: PMID 14611657]
- Or10d5 has olfactory receptor activity [sequence alignment: PMID 14611657]
Other statements:
- Or10d5 (located in membrane) [sequence alignment: PMID 14611657]